References for The Chromate Ion Transporter (CHR) Family (TC 2.A.51)

Aguilar-Barajas, E., E. Paluscio, C. Cervantes, and C. Rensing. (2008). Expression of chromate resistance genes from Shewanella sp. strain ANA-3 in Escherichia coli. FEMS Microbiol. Lett. 285: 97-100.
Aguilera, S., M.E. Aguilar, M.P. Chávez, J.E. López-Meza, M. Pedraza-Reyes, J. Campos-García, and C. Cervantes. (2004). Essential residues in the chromate transporter ChrA of Pseudomonas aeruginosa. FEMS Microbiol. Lett. 232: 107-112.
Alvarez, A.H., R. Moreno-Sánchez, and C. Cervantes. (1999). Chromate efflux by means of the ChrA chromate resistance protein from Pseudomonas aeruginosa. J. Bacteriol. 181: 7398-7400.
Cervantes, C., H. Ohtake, L. Chu, T.K. Misra, and S. Silver. (1990). Cloning, nucleotide sequence, and expression of the chromate resistance determinant of Pseudomonas aeruginosa plasmid pUM505. J. Bacteriol. 172: 287-291.
Diaz-Magana A., Aguilar-Barajas E., Moreno-Sanchez R., Ramirez-Diaz MI., Riveros-Rosas H., Vargas E. and Cervantes C. (2009). Short-chain chromate ion transporter proteins from Bacillus subtilis confer chromate resistance in Escherichia coli. J Bacteriol. 191(17):5441-5.
Diaz-Perez, C., C. Cervantes, J. Campos-García, A. Julián-Sánchez, and H. Riveros-Rosas. (2007). Phylogenetic analysis of the chromate ion transporter (CHR) superfamily. FEBS J. 274(23):6215-6227.
Flores-Alvarez, L.J., A.R. Corrales-Escobosa, C. Cortés-Penagos, M. Martínez-Pacheco, K. Wrobel-Zasada, K. Wrobel-Kaczmarczyk, C. Cervantes, and F. Gutiérrez-Corona. (2012). The Neurospora crassa chr-1 gene is up-regulated by chromate and its encoded CHR-1 protein causes chromate sensitivity and chromium accumulation. Curr. Genet. 58: 281-290.
Hori, K., F. Maruyama, T. Fujisawa, T. Togashi, N. Yamamoto, M. Seo, S. Sato, T. Yamada, H. Mori, N. Tajima, T. Moriyama, M. Ikeuchi, M. Watanabe, H. Wada, K. Kobayashi, M. Saito, T. Masuda, Y. Sasaki-Sekimoto, K. Mashiguchi, K. Awai, M. Shimojima, S. Masuda, M. Iwai, T. Nobusawa, T. Narise, S. Kondo, H. Saito, R. Sato, M. Murakawa, Y. Ihara, Y. Oshima-Yamada, K. Ohtaka, M. Satoh, K. Sonobe, M. Ishii, R. Ohtani, M. Kanamori-Sato, R. Honoki, D. Miyazaki, H. Mochizuki, J. Umetsu, K. Higashi, D. Shibata, Y. Kamiya, N. Sato, Y. Nakamura, S. Tabata, S. Ida, K. Kurokawa, and H. Ohta. (2014). Klebsormidium flaccidum genome reveals primary factors for plant terrestrial adaptation. Nat Commun 5: 3978.
Jimenez-Mejia, R., J. Campos-Garcia, and C. Cervantes. (2006). Membrane topology of the chromate transporter ChrA of Pseudomonas aeruginosa. FEMS Microbiol. Lett. 262: 178-184.
Martínez-Valencia, R., G. Reyes-Cortés, M.I. Ramírez-Díaz, H. Riveros-Rosas, and C. Cervantes. (2012). Antiparallel membrane topology of paired short-chain chromate transport proteins in Bacillus subtilis. FEMS Microbiol. Lett. 336: 113-121.
Nicholson, M.L. and D.E. Laudenbach. (1995). Genes encoded on a cyanobacterial plasmid are transcriptionally regulated by sulfur availability and CysR. J. Bacteriol. 177: 2143-2150.
Nies, A., D.H. Nies, and S. Silver. (1990). Nucleotide sequence and expression of a plasmid-encoded chromate resistance determinant from Alcaligenes eutrophus. J. Biol. Chem. 265: 5648-5653.
Nies, D., S. Koch, S. Wachi, N. Peitzsch, and M.H. Saier, Jr. (1998). CHR, a novel family of prokaryotic proton motive force-driven transporters probably containing chromate/sulfate antiporters. J. Bacteriol. 180: 5799-5802.
Nies, D.H. and S. Silver. (1995). Ion efflux systems involved in bacterial metal resistances. J. Indus. Microbiol. 14: 186-199.
Pimentel, B.E., R. Moreno-Sanchez, and C. Cervantes. (2002). Efflux of chromate by Pseudomonas aeruginosa cells expressing the ChrA protein. FEMS Microbiol. Lett. 212: 249-254.
Ramírez-Díaz, M.I., C. Díaz-Pérez, E. Vargas, H. Riveros-Rosas, J. Campos-García, and C. Cervantes. (2008). Mechanisms of bacterial resistance to chromium compounds. Biometals 21: 321-332.